Proposed diosmin biosynthetic pathway from phenylalanine
Tailored biosynthesis of diosmin through reconstitution of the flavonoid pathway in Nicotiana benthamiana
. Hyo Lee, et al. Front Plant Sci. 2024;15(NA). PMC11527692, F1

Proposed diosmin biosynthetic pathway from phenylalanine. The phenylpropanoid pathway (blue box) starts with phenylalaine produced by the shikimate pathway. The diosmin (red box) biosynthesis pathway starts with chalcone synthase (CHS) converting three molecules of malonyl-CoA and one molecule of 4-coumaroyl-CoA into naringenin chalcone. PAL, phenylalanine ammonia lyase; C4H, cinnamate 4-hydroxylase; 4CL, 4-coumarate ligase; CHS, chalcone synthase; CHI, chalcone isomerase; FNS, flavone synthase; F3'H, flavonoid 3'-hydroxylase; F4′OMT, flavonoid 4′-O-methyltransferase; F7GT, flavonoid 7-O-glucosyltransferase; 1,6RhaT, 1,6-rhamnosyltransferase

Possible Homo sapiens genes, matched automatically to the figure's text: PAM, LRIT1, SHCBP1, LYST, ADHFE1
